MNXR162993: Taurohyocholic acid ABC bile acid transporter

Reaction: taurohyocholate [side 1] + H(+) [side 2] + ADP [side 2] + phosphate [side 2] = taurohyocholate [side 2] + ATP [side 2] + H2O [side 2]
Mass and charge balanced. Transport between compartments.
Compounds:
- taurohyocholate (MNXM1094293; chebi:58874), C26H44NO7S, charge -1, SMILES C[C@H](CCC(=O)NCCS(=O)(=O)[O-])[C@H]1CC[C@H]2[C@@H]3[C@H](O)[C@H](O)[C@@H]4C[C@H](O)CC[C@]4(C)[C@H]3CC[C@]12C
- H(+) (MNXM1; mnx:PROTON), H, charge 1, SMILES [H+]
- ADP (MNXM40333; chebi:456216), C10H12N5O10P2, charge -3, SMILES NC1=NC=NC2=C1N=CN2[C@@H]1O[C@H](COP(=O)([O-])OP(=O)([O-])[O-])[C@@H](O)[C@H]1O
- phosphate (MNXM9; chebi:43474), HO4P, charge -2, SMILES [H]OP(=O)([O-])[O-]
- ATP (MNXM3; chebi:30616), C10H12N5O13P3, charge -4, SMILES NC1=NC=NC2=C1N=CN2[C@@H]1O[C@H](COP(=O)([O-])OP(=O)([O-])OP(=O)([O-])[O-])[C@@H](O)[C@H]1O
- H2O (WATER; mnx:WATER), H2O, charge 0, SMILES [H]O[H]

The same reaction in each source database:
- BiGG THYOCHOLabc (Taurohyocholic acid ABC bile acid transporter): ADP C10H12N5O10P2 [cytosol] + H+ [cytosol] + Phosphate [cytosol] + Taurohyocholic acid; N-(3alpha,6alpha,7alpha-Trihydroxy-5beta-cholan-24-oyl)taurine [extracellular] = ATP C10H12N5O13P3 [cytosol] + H2O H2O [cytosol] + Taurohyocholic acid; N-(3alpha,6alpha,7alpha-Trihydroxy-5beta-cholan-24-oyl)taurine [cytosol]
- VMH THYOCHOLabc: Water [cytosol] + ATP [cytosol] + Taurohyocholic acid; N-(3alpha,6alpha,7alpha-Trihydroxy-5beta-cholan-24-oyl)taurine [cytosol] => h [cytosol] + ADP [cytosol] + hydrogenphosphate [cytosol] + Taurohyocholic acid; N-(3alpha,6alpha,7alpha-Trihydroxy-5beta-cholan-24-oyl)taurine [extracellular]
